# TAS2R38
Class: G protein-coupled receptor
Family: Taste 2 receptors
Genes: human TAS2R38

Ligands:
Approved drug: methimazole (agonist; pEC50 4.0; human; PMID 23632915)
Approved drug: propylthiouracil (agonist; pEC50 5.7; human; PMID 15723792)
Approved drug: probenecid (antagonist; pIC50 3.7; human; PMID 21629661)
goitrin (agonist; pEC50 4.2; human; PMID 20551074)
phenylthiocarbamide (agonist; pEC50 5.7; human; PMID 15723792)
sinigrin (agonist; human; PMID 20022913)